L-threonyl-AMP (cpd25932) in ModelSEED biochemistry

formula C14H21N6O9P, charge 0, mass 448.0; SMILES C[C@@H](O)[C@H]([NH3+])C(=O)OP(=O)([O-])OC[C@H]1O[C@@H](n2cnc3c(N)ncnc32)[C@H](O)[C@@H]1O; InChIKey YYBNSQASHCKPHX-DWVDDHQFSA-N

Synonyms: (L-threonyl)adenylate; 5'-O-({[(2S,3R)-2-amino-3-hydroxybutanoyl]oxy}phosphinato)adenosine; 5'-O-[(L-threonyloxy)phosphinato]adenosine; 5'-adenylic acid L-threonine anhydride anion; L-threonyl-5'-AMP; L-threonyl-adenylate; L-threonyl-adenylate(1-)

MetaCyc CPD-9994; ChEBI 64847

Formed in:
- ATP + H+ + L-Threonine <=> PPi + L-threonyl-AMP (rxn25529)
Consumed in:
- ACP + L-threonyl-AMP <=> AMP + H+ (rxn41975)
- ACP + L-threonyl-AMP <=> AMP + H+ + L-Threonyl-Threonyl-Carrier-Proteins (rxn48458)
- L-threonyl-AMP + holo-[peptidyl-carrier protein] <=> AMP + L-threonyl-[peptidyl-carrier protein] (rxn55107)